MNXR185296: reaction in the MetaNetX namespace

Reaction: NADH + fluorene + O2 = NAD(+)
Not balanced or not checked.
Compounds:
- NADH (MNXM10; chebi:57945), C21H27N7O14P2, charge -2, SMILES NC(=O)C1=CN([C@@H]2O[C@H](COP(=O)([O-])OP(=O)([O-])OC[C@H]3O[C@@H](N4C=NC5=C4N=CN=C5N)[C@H](O)[C@@H]3O)[C@@H](O)[C@H]2O)C=CC1
- fluorene (MNXM2827; chebi:28266), C13H10, charge 0, SMILES C1=CC=C2C(=C1)CC1=CC=CC=C12
- O2 (MNXM735438; chebi:15379), O2, charge 0, SMILES O=O
- NAD(+) (MNXM8; chebi:57540), C21H26N7O14P2, charge -1, SMILES NC(=O)C1=CC=C[N+]([C@@H]2O[C@H](COP(=O)([O-])OP(=O)([O-])OC[C@H]3O[C@@H](N4C=NC5=C4N=CN=C5N)[C@H](O)[C@@H]3O)[C@@H](O)[C@H]2O)=C1

The same reaction in each source database:
- ModelSEED rxn43662: NADH + O2 + H+ + Fluorene = NAD
